Amoxapine
organism not stated, Comparative Toxicogenomics Database, MeSH D000657

Amoxapine results in decreased activity of protein:
- SLC6A5 (PMID 14992291)
